Agmatine biosynthesis in Shewanella halifaxensis (strain HAW-EB4)

Class: Amine and polyamine biosynthesis

Sub-pathway: agmatine from L-arginine
Step 1 of 1: Biosynthetic arginine decarboxylase, gene speA (Shal_1803), UniProt B0TQX3, EC 4.1.1.19
  L-arginine + H(+) = agmatine + CO2 [RHEA:17641]
  Cofactors: Mg(2+), pyridoxal 5'-phosphate
  Evidence for the pathway: by sequence model
